Curated chemical-gene interactions, Comparative Toxicogenomics Database
Organism: Mus musculus

The compound binds to protein:
- Chrm1 (PMID 9533112)

Interactions in context:
- Flunarizine inhibits the reaction [the compound binds to CHRM1 protein] (PMID 9533112)

Compound: Quinuclidinyl Benzilate (MeSH D011813)
